myristoyl-D-asparaginyl-butan-2-aminyl-malonyl-1-aminocyclopropane-1-carboxyl-acetyl-aminomethyl-1,3-thiazole-4-carboxy-2-(aminomethyl)-1,3-thiazole-4-carboxyl-glycyl-[ClbO polyketide synthase] (cpd48640) in ModelSEED biochemistry

formula C57H87N12O18PR2S3, charge 0; SMILES *[NH2+][C@@H](COP(=O)([O-])OCC(C)(C)[C@@H](O)C(=O)NCCC(=O)NCCSC(=O)[C@@H](N)C(=O)c1csc([C@H](N)C(=O)c2csc(CNC(=O)CC(=O)C3(NC(=O)CC(=O)CC[C@H](C)NC(=O)[C@@H](CC(N)=O)NC(=O)CCCCCCCCCCCCC)CC3)n2)n1)C(*)=O

MetaCyc C14-N-but-mal-Cyc-Ac-G-C-G-C-G-ClbO-PKS

Formed in:
- aminomalonyl-[ClbO polyketide synthase] + myristoyl-D-asparaginyl-butan-2-aminyl-malonyl-1-aminocyclopropane-1-carboxyl-acetyl-aminomethyl-1,3-thiazole-4-carboxy-2-(aminomethyl)-1,3-thiazole-4-carboxyl-[ClbK polyketide synthase] <=> CO2 + myristoyl-D-asparaginyl-butan-2-aminyl-malonyl-1-aminocyclopropane-1-carboxyl-acetyl-aminomethyl-1,3-thiazole-4-carboxy-2-(aminomethyl)-1,3-thiazole-4-carboxyl-glycyl-[ClbO polyketide synthase] + a holo [ClbK polyketide synthase] (rxn57864)
Consumed in:
- H+ + myristoyl-D-asparaginyl-butan-2-aminyl-malonyl-1-aminocyclopropane-1-carboxyl-acetate + myristoyl-D-asparaginyl-butan-2-aminyl-malonyl-1-aminocyclopropane-1-carboxyl-acetyl-aminomethyl-1,3-thiazole-4-carboxy-2-(aminomethyl)-1,3-thiazole-4-carboxyl-glycyl-[ClbO polyketide synthase] <=> CO2 + precolibactin 1491 + a holo [ClbO polyketide synthase] (rxn58143)